MNXR189321: Ni-sirohydrochlorin:L-glutamine amido-ligase (ADP-forming)

Reaction: dihydrocorphinate (MNXM1101291) + 2 H(+) (MNXM1) + 2 ADP (MNXM40333) + 2 L-glutamate (MNXM741173) + 2 phosphate (MNXM9) = pyrrocorphinate (MNXM1101880) + 2 L-glutamine (MNXM37) + 2 ATP (MNXM3) + 2 H2O (WATER)
Mass and charge balanced.
Compounds:
- dihydrocorphinate (MNXM1101291; seedM:cpd24796), C42H40N6NiO14, charge -6, SMILES C[C@@]1(CC(N)=O)C2=CC3=C(CC(=O)[O-])C(CCC(=O)[O-])=C4C=C5C(CCC(=O)[O-])=C(CC(=O)[O-])C6=C[C+]7[C@@H](CCC(=O)[O-])[C@](C)(CC(N)=O)C8=CC(=[N+]2[Ni-2](N56)(N43)N87)[C@H]1CCC(=O)[O-]
- H(+) (MNXM1; mnx:PROTON), H, charge 1, SMILES [H+]
- ADP (MNXM40333; chebi:456216), C10H12N5O10P2, charge -3, SMILES NC1=NC=NC2=C1N=CN2[C@@H]1O[C@H](COP(=O)([O-])OP(=O)([O-])[O-])[C@@H](O)[C@H]1O
- L-glutamate (MNXM741173; chebi:29985), C5H8NO4, charge -1, SMILES [NH3+][C@@H](CCC(=O)[O-])C(=O)[O-]
- phosphate (MNXM9; chebi:43474), HO4P, charge -2, SMILES [H]OP(=O)([O-])[O-]
- pyrrocorphinate (MNXM1101880; seedM:cpd24795), C42H36N4NiO16, charge -8, SMILES C[C@@]1(CC(=O)[O-])C2=CC3=C(CC(=O)[O-])C(CCC(=O)[O-])=C4C=C5C(CCC(=O)[O-])=C(CC(=O)[O-])C6=C[C+]7[C@@H](CCC(=O)[O-])[C@](C)(CC(=O)[O-])C8=CC(=[N+]2[Ni-2](N56)(N43)N87)[C@H]1CCC(=O)[O-]
- L-glutamine (MNXM37; chebi:58359), C5H10N2O3, charge 0, SMILES NC(=O)CC[C@H]([NH3+])C(=O)[O-]
- ATP (MNXM3; chebi:30616), C10H12N5O13P3, charge -4, SMILES NC1=NC=NC2=C1N=CN2[C@@H]1O[C@H](COP(=O)([O-])OP(=O)([O-])OP(=O)([O-])[O-])[C@@H](O)[C@H]1O
- H2O (WATER; mnx:WATER), H2O, charge 0, SMILES [H]O[H]
EC numbers: 6.3.5.12 (Ni-sirohydrochlorin a,c-diamide synthase)

The same reaction in each source database:
- KEGG R11627 (Ni-sirohydrochlorin:L-glutamine amido-ligase (ADP-forming)): Nickel-sirohydrochlorin + 2 ATP + 2 L-Glutamine + 2 H2O <=> Nickel-sirohydrochlorin a,c-diamide + 2 ADP + 2 L-Glutamate + 2 Orthophosphate
- MetaCyc RXN-8060: Ni-sirohydrochlorin + 2 L-glutamine + 2 ATP + 2 H2O => Ni-sirohydrochlorin a,c-diamide + 2 L-glutamate + 2 ADP + 2 phosphate + 2 H+
- Rhea 52896: Ni-sirohydrochlorin + 2 L-glutamine + 2 ATP + 2 H2O = Ni-sirohydrochlorin a,c-diamide + 2 L-glutamate + 2 ADP + 2 phosphate + 2 H(+)
- ModelSEED rxn48136: 2 H2O + 2 ATP + 2 L-Glutamine + pyrrocorphinate = 2 ADP + 2 Phosphate + 2 L-Glutamate + 2 H+ + dihydrocorphinate
